Receptor: Or2t6
Organism: Mus musculus

Ligands in cell-cell communication lists:
- F2 (Prothrombin): listed by Yuzwa 2016
- PF4V1: listed by Yuzwa 2016
- Ppbp: listed by Yuzwa 2016
- Ttr (Transthyretin): listed by Yuzwa 2016